MetJ regulon
Psychromonas sp. CNPT3, RegPrecise 3

Biological process: Methionine metabolism; Methionine biosynthesis
Effector: S-adenosylmethionine
Regulator family: MetJ
Regulator locus tag: PCNPT3_01448
Regulog: MetJ - Psychromonadaceae/Aeromonadales
Regulator type: Transcription factor
Regulation mode: repressor
Size: 7 genes in 5 operons
Method: comparative genomics reconstruction; positions are relative to the first gene's start codon

Regulated operons:
Operon metK
  Sites: AGCCGTCT-(0)-AGATGTAA at -58 (score 6.1); GAACATCT-(0)-AAATCTAT at -42 (score 5.3)
  metK (PCNPT3_02861): S-adenosylmethionine synthetase (EC 2.5.1.6)
Operon PCNPT3_05874
  Site: AGACGTGT-(0)-AAACGGTT at -104 (score 6.3)
  PCNPT3_05874: Homoserine/homoserine lactone efflux protein
Operon metJ
  Site: AGACTTCT-(0)-AGAAGTCT at -88 (score 7.1)
  metJ (PCNPT3_01448): S-adenosylmethionine-responsive transcriptional repressor MetJ
Operon metN-metI-metQ
  Sites: AGCCGTCT-(0)-AGATGTCT at -59 (score 7.7); AGATGTCT-(0)-TAATGTCT at -51 (score 6.2)
  metN (PCNPT3_08944): Methionine ABC transporter ATP-binding protein
  metI (PCNPT3_08949): Methionine ABC transporter permease protein
  metQ (PCNPT3_08954): Methionine ABC transporter substrate-binding protein
Operon metQ2
  Sites: AGACGTAT-(0)-GGACGTCT at -95 (score 7); GGACGTCT-(0)-ACACATCT at -87 (score 7)
  metQ2 (PCNPT3_10128): Methionine ABC transporter substrate-binding protein
